# FASLG
Organism: Homo sapiens
Protein name: Tumor necrosis factor ligand superfamily member 6

Ligands in cell-cell communication lists:
- TNFRSF6B (Tumor necrosis factor receptor superfamily member 6B): listed by HPMR (via LIANA); most lists have ligand and receptor the other way round